MIR1276 (Homo sapiens): relations recorded in Comparative Toxicogenomics Database

MIR1276 is affected by chromium(6+) [PMID 35101437]; sodium arsenite [PMID 34032870].